Lipoteichoic acid biosynthesis in Lactobacillus gasseri (strain ATCC 33323 / DSM 20243 / BCRC 14619 / CIP 102991 / JCM 1131 / KCTC 3163 / NCIMB 11718 / NCTC 13722 / AM63)

Class: Cell wall biogenesis

Member: D-alanyl carrier protein, gene dltC (LGAS_1816), UniProt Q040N1
  Location: Cytoplasm
  Function: Carrier protein involved in the D-alanylation of lipoteichoic acid (LTA). The loading of thioester-linked D-alanine onto DltC is catalyzed by D-alanine--D-alanyl carrier protein ligase DltA. The DltC-carried D-alanyl group is further transferred to cell membrane phosphatidylglycerol (PG) by forming an ester bond, probably catalyzed by DltD. D-alanylation of LTA plays an important role in modulating the properties of the cell wall in Gram-positive bacteria, influencing the net charge of the cell wall.
  Evidence for the pathway: by sequence model
